alpha-D-glucopyranosyl-(1->6)-alpha-D-glucopyranosyl-(1->3)-alpha-D-glucopyranosyl-(1->6)-D-glucopyranose (cpd32824) in ModelSEED biochemistry

formula C24H42O21, charge 0, mass 666.583; SMILES OC[C@H]1O[C@H](OC[C@H]2O[C@H](O[C@@H]3[C@@H](O)[C@@H](OC[C@H]4OC(O)[C@H](O)[C@@H](O)[C@@H]4O)O[C@H](CO)[C@H]3O)[C@H](O)[C@@H](O)[C@@H]2O)[C@H](O)[C@@H](O)[C@@H]1O; InChIKey WUWPXNNUBKKWHD-ZPWXTSRPSA-N

Synonyms: alpha-D-Glc-(1->6)-alpha-D-Glc-(1->3)-alpha-D-Glc-(1->6)-D-Glc; alpha-D-glucosyl-(1->6)-alpha-D-glucosyl-(1->3)-alpha-D-glucosyl-(1->6)-D-glucose; alpha-Glc-(1->6)-alpha-Glc-(1->3)-alpha-Glc-(1->6)-Glc; alpha-isomaltosyl-(1->3)-isomaltose

MetaCyc CPD-19462; ChEBI 136823

Consumed in:
- alpha-D-glucopyranosyl-(1->6)-alpha-D-glucopyranosyl-(1->3)-alpha-D-glucopyranosyl-(1->6)-D-glucopyranose => H2O + cyclobis-(1->3)-alpha-isomaltosyl (rxn46610)
- H2O + alpha-D-glucopyranosyl-(1->6)-alpha-D-glucopyranosyl-(1->3)-alpha-D-glucopyranosyl-(1->6)-D-glucopyranose <=> 2 Brachiose (rxn47776)